MNXR123872: reaction in the MetaNetX namespace

Reaction: 2-Thioxothiazolidine-4-carboxylic acid + 3-(aminomethyl)indole = H(+) + indol-3-ylmethylisothiocyanate-L-cysteine
Mass and charge balanced.
Compounds:
- 2-Thioxothiazolidine-4-carboxylic acid (MNXM12852; chebi:166452), C4H5NO2S2, charge 0, SMILES O=C(O)C1CSC(=S)N1
- 3-(aminomethyl)indole (MNXM8101; chebi:136514), C9H11N2, charge 1, SMILES [NH3+]CC1=CNC2=CC=CC=C12
- H(+) (MNXM1; mnx:PROTON), H, charge 1, SMILES [H+]
- indol-3-ylmethylisothiocyanate-L-cysteine (MNXM818978; metacycM:CPD-21171), C13H15N3O2S2, charge 0, SMILES [NH3+][C@@H](CSC(=S)NCC1=CNC2=C1C=CC=C2)C(=O)[O-]

The same reaction in each source database:
- MetaCyc RXNQT-4364: indol-3-ylmethylisothiocyanate-L-cysteine => 3-(aminomethyl)indole + raphanusamate
